Caption: (A). Thin layer chromatography analysis of total free-lipid extracts of: (1), BAB-parental cells grown in tryptic soy broth; (2), OM fragments of BAB-parental; (3), BAB-parental crude LPS; (4) BAB-parental grown in minimal medium; (5), BABΔolsB cells; (6), BABΔolsA cells; and (7), BABΔolsB complemented with pLPI6. (B), proposed OL synthesis pathway [adapted from ]. The identities of Brucella OL acyl chains are from reference and the genetic evidence. (C), proposed structures of OL of bacteria of various phylogenetic groups.
Paper: Brucella abortus Ornithine Lipids Are Dispensable Outer Membrane Components Devoid of a Marked Pathogen-Associated Molecular Pattern. Leyre Palacios-Chaves, et al. PLoS One. 2011;6(1):e16030. PMC3017556, F1
Pathway figure: Brucella abortus Ornithine Lipids Are Dispensable Outer Membrane Components Devoid of a Marked Pathogen-Associated Molecular Pattern
